Organism: Clostridium botulinum (strain Kyoto / Type A2)

Member: S-adenosylmethionine:tRNA ribosyltransferase-isomerase, gene queA (CLM_3474), UniProt C1FKG0, EC 2.4.99.17
  7-aminomethyl-7-carbaguanosine(34) in tRNA + S-adenosyl-L-methionine = epoxyqueuosine(34) in tRNA + adenine + L-methionine + 2 H(+) [RHEA:32155]
  Location: Cytoplasm
  Function: Transfers and isomerizes the ribose moiety from AdoMet to the 7-aminomethyl group of 7-deazaguanine (preQ1-tRNA) to give epoxyqueuosine (oQ-tRNA).
  Evidence for the pathway: by sequence model
Member: Queuine tRNA-ribosyltransferase, gene tgt (CLM_3473), UniProt C1FKF9, EC 2.4.2.29
  7-aminomethyl-7-carbaguanine + guanosine(34) in tRNA = 7-aminomethyl-7-carbaguanosine(34) in tRNA + guanine [RHEA:24104]
  Cofactors: Zn(2+)
  Evidence for the pathway: by sequence model

Pathway: tRNA-queuosine biosynthesis (trna modification) in Clostridium botulinum (strain Kyoto / Type A2).
